TRMT61A: pathway-derived functional interactions
Reactome functional interaction network. Organism: Homo sapiens.

TRMT61A is functionally linked, without direction, to [same complex] TRMT6.